A mathematical model


Species
- GLCo: initial 2; fixed
- GLCi: initial 0.0976522
- ATP: initial 2.52513
- G6P: initial 2.67504
- ADP: initial 1.28199
- F6P: initial 0.624976
- F16bP: initial 6.22132
- AMP: initial 0.292885
- F26bP: initial 0.02; fixed
- DHAP: initial 1.00415
- GAP: initial 0.0451809
- NAD: initial 1.50329
- BPG: initial 0.000736873
- NADH: initial 0.0867097
- P3G: initial 0.885689
- P2G: initial 0.127696
- PEP: initial 0.0632352
- PYR: initial 1.81531
- AcAld: initial 0.178141
- CO2: initial 1; fixed
- EtOH: initial 50; fixed
- Glycerol: initial 0.15; fixed
- Glycogen: initial 0; fixed
- Trehalose: initial 0; fixed
- Succinate: initial 0; fixed

Reactions
1. HXT: GLCo <=> GLCi
   rate = Vmax_1 * (GLCo - GLCi) / Kglc_1 / (1 + (GLCo + GLCi) / Kglc_1 + Ki_1 * GLCo * GLCi / Kglc_1^2)
   with Vmax_1 = 97.24, Kglc_1 = 1.1918, Ki_1 = 0.91
2. HK: GLCi + ATP <=> G6P + ADP
   rate = Vmax_2 * (GLCi * ATP / (Kglc_2 * Katp_2) - G6P * ADP / (Kglc_2 * Katp_2 * Keq_2)) / ((1 + GLCi / Kglc_2 + G6P / Kg6p_2) * (1 + ATP / Katp_2 + ADP / Kadp_2))
   with Vmax_2 = 236.7, Kglc_2 = 0.08, Katp_2 = 0.15, Keq_2 = 2000, Kg6p_2 = 30, Kadp_2 = 0.23
3. PGI: G6P <=> F6P
   rate = Vmax_3 * (G6P / Kg6p_3 - F6P / (Kg6p_3 * Keq_3)) / (1 + G6P / Kg6p_3 + F6P / Kf6p_3)
   with Vmax_3 = 1056, Kg6p_3 = 1.4, Keq_3 = 0.29, Kf6p_3 = 0.3
4. PFK: ATP + F6P => ADP + F16bP
   modifiers: AMP (raises the rate), F26bP (raises the rate)
   rate = Vmax_4 * gR_4 * F6P / Kf6p_4 * ATP / Katp_4 * (1 + F6P / Kf6p_4 + ATP / Katp_4 + gR_4 * F6P / Kf6p_4 * ATP / Katp_4) / ((1 + F6P / Kf6p_4 + ATP / Katp_4 + gR_4 * F6P / Kf6p_4 * ATP / Katp_4)^2 + L0_4 * ((1 + Ciatp_4 * ATP / Kiatp_4) / (1 + ATP / Kiatp_4))^2 * ((1 + Camp_4 * AMP / Kamp_4) / (1 + AMP / Kamp_4))^2 * ((1 + Cf26_4 * F26bP / Kf26_4 + Cf16_4 * F16bP / Kf16_4) / (1 + F26bP / Kf26_4 + F16bP / Kf16_4))^2 * (1 + Catp_4 * ATP / Katp_4)^2)
   with Vmax_4 = 110, gR_4 = 5.12, Kf6p_4 = 0.1, Katp_4 = 0.71, L0_4 = 0.66, Ciatp_4 = 100, Kiatp_4 = 0.65, Camp_4 = 0.0845, Kamp_4 = 0.0995, Cf26_4 = 0.0174, Kf26_4 = 0.000682, Cf16_4 = 0.397, Kf16_4 = 0.111, Catp_4 = 3
5. ALD: F16bP <=> DHAP + GAP
   rate = Vmax_5 * (F16bP / Kf16bp_5 - DHAP * GAP / (Kf16bp_5 * Keq_5)) / (1 + F16bP / Kf16bp_5 + DHAP / Kdhap_5 + GAP / Kgap_5 + F16bP * GAP / (Kf16bp_5 * Kigap_5) + DHAP * GAP / (Kdhap_5 * Kgap_5))
   with Vmax_5 = 94.69, Kf16bp_5 = 0.3, Keq_5 = 0.069, Kdhap_5 = 2, Kgap_5 = 2.4, Kigap_5 = 10
6. TPI: DHAP <=> GAP
   rate = k1_6 * DHAP - k2_6 * GAP
   with k1_6 = 450000, k2_6 = 1e+07
7. GAPDH: GAP + NAD <=> BPG + NADH
   rate = C_7 * (Vmaxf_7 * GAP * NAD / (Kgap_7 * Knad_7) - Vmaxr_7 * BPG * NADH / (Kbpg_7 * Knadh_7)) / ((1 + GAP / Kgap_7 + BPG / Kbpg_7) * (1 + NAD / Knad_7 + NADH / Knadh_7))
   with C_7 = 1, Vmaxf_7 = 1152, Kgap_7 = 0.21, Knad_7 = 0.09, Vmaxr_7 = 6719, Kbpg_7 = 0.0098, Knadh_7 = 0.06
8. PGK: ADP + BPG <=> ATP + P3G
   rate = Vmax_8 * (Keq_8 * BPG * ADP - P3G * ATP) / (Kp3g_8 * Katp_8) / ((1 + BPG / Kbpg_8 + P3G / Kp3g_8) * (1 + ADP / Kadp_8 + ATP / Katp_8))
   with Vmax_8 = 1288, Keq_8 = 3200, Kp3g_8 = 0.53, Katp_8 = 0.3, Kbpg_8 = 0.003, Kadp_8 = 0.2
9. PGM: P3G <=> P2G
   rate = Vmax_9 * (P3G / Kp3g_9 - P2G / (Kp3g_9 * Keq_9)) / (1 + P3G / Kp3g_9 + P2G / Kp2g_9)
   with Vmax_9 = 2585, Kp3g_9 = 1.2, Keq_9 = 0.19, Kp2g_9 = 0.08
10. ENO: P2G <=> PEP
   rate = Vmax_10 * (P2G / Kp2g_10 - PEP / (Kp2g_10 * Keq_10)) / (1 + P2G / Kp2g_10 + PEP / Kpep_10)
   with Vmax_10 = 201.6, Kp2g_10 = 0.04, Keq_10 = 6.7, Kpep_10 = 0.5
11. PYK: ADP + PEP <=> ATP + PYR
   rate = Vmax_11 * (PEP * ADP / (Kpep_11 * Kadp_11) - PYR * ATP / (Kpep_11 * Kadp_11 * Keq_11)) / ((1 + PEP / Kpep_11 + PYR / Kpyr_11) * (1 + ADP / Kadp_11 + ATP / Katp_11))
   with Vmax_11 = 1000, Kpep_11 = 0.14, Kadp_11 = 0.53, Keq_11 = 6500, Kpyr_11 = 21, Katp_11 = 1.5
12. PDC: PYR => AcAld + CO2
   rate = Vmax_12 * (PYR / Kpyr_12)^nH_12 / (1 + (PYR / Kpyr_12)^nH_12)
   with Vmax_12 = 857.8, Kpyr_12 = 4.33, nH_12 = 1.9
13. ADH: NAD + EtOH <=> NADH + AcAld
   rate = Vmax_13 * (EtOH * NAD / (Ketoh_13 * Kinad_13) - AcAld * NADH / (Ketoh_13 * Kinad_13 * Keq_13)) / (1 + NAD / Kinad_13 + EtOH * Knad_13 / (Kinad_13 * Ketoh_13) + AcAld * Knadh_13 / (Kinadh_13 * Kacald_13) + NADH / Kinadh_13 + EtOH * NAD / (Kinad_13 * Ketoh_13) + NAD * AcAld * Knadh_13 / (Kinad_13 * Kinadh_13 * Kacald_13) + EtOH * NADH * Knad_13 / (Kinad_13 * Kinadh_13 * Ketoh_13) + AcAld * NADH / (Kacald_13 * Kinadh_13) + EtOH * NAD * AcAld / (Kinad_13 * Kiacald_13 * Ketoh_13) + EtOH * AcAld * NADH / (Kietoh_13 * Kinadh_13 * Kacald_13))
   with Vmax_13 = 209.5, Ketoh_13 = 17, Kinad_13 = 0.92, Keq_13 = 6.9e-05, Knad_13 = 0.17, Knadh_13 = 0.11, Kinadh_13 = 0.031, Kacald_13 = 1.11, Kiacald_13 = 1.1, Kietoh_13 = 90
14. ATPase: ATP => ADP
   rate = Katpase_14 * ATP
   with Katpase_14 = 39.5
15. AK: 2 ADP <=> ATP + AMP
   rate = k1_15 * ADP * ADP - k2_15 * ATP * AMP
   with k1_15 = 45, k2_15 = 100
16. G3PDH: DHAP + NADH => NAD + Glycerol
   rate = Vmax_16 * (DHAP / Kdhap_16 * NADH / Knadh_16 - Glycerol / Kdhap_16 * NAD / Knadh_16 * 1 / Keq_16) / ((1 + DHAP / Kdhap_16 + Glycerol / Kglycerol_16) * (1 + NADH / Knadh_16 + NAD / Knad_16))
   with Vmax_16 = 47.11, Kdhap_16 = 0.4, Knadh_16 = 0.023, Keq_16 = 4300, Kglycerol_16 = 1, Knad_16 = 0.93
17. Glycogen_Branch: ATP + G6P => ADP + Glycogen
   rate = KGLYCOGEN_17
   with KGLYCOGEN_17 = 6
18. Trehalose_Branch: ATP + 2 G6P => ADP + Trehalose
   rate = Ktrehalose_18
   with Ktrehalose_18 = 2.4
19. Succinate_Branch: 3 NAD + 2 AcAld => 3 NADH + Succinate
   rate = k_19 * AcAld
   with k_19 = 21.4

This is Yeast_glycolysis_model_of_Pritchard_and_Kell (SBML model, repository cnapy-org/metabolic-pathway-maps).

Publication: PMID 12180966

From Pritchard and Kell (2002) Eur. J. Biochem. 269, 3894-3904 which was
modified from Teusink et al. (2000) Eur J Biochem 267, 5313-5329.
This version uses the Vmaxes found by the best fit (R1) of Table 1 of the
Pritchard and Kell paper, and simulates a decrease of external glucose concentration from 100 to 2 mM.
(More model files at http://users.aber.ac.uk/lep/models.shtml)